A mathematical model

Component Membrane
  values: V_m = -69.6785 voltage units, C_m = 17 capacitance units, I_stim = 0 current units
  d(V_m)/dtime = (-(I_Na + I_Ca + I_BK - I_stim)) / C_m
Component d_Na
  values: tau_d_Na = 6.67 time units, d_Na = 0
  d_inf_Na = 1 / (1 + exp((V_m + 7) / (-5)))
  d(d_Na)/dtime = (d_inf_Na - d_Na) / tau_d_Na
Component f_Na
  values: tau_f_Na = 73.33 time units, f_Na = 0.9997
  f_inf_Na = 1 / (1 + exp((V_m + 37.4) / 4))
  d(f_Na)/dtime = (f_inf_Na - f_Na) / tau_f_Na
Component i_Na
  values: E_Na = 80 voltage units, G_Na = 8 conductance units
  I_Na = G_Na * f_Na * d_Na * (V_m - E_Na)
Component d_BK
  d_BK = 1 / (1 + exp(V_m / (-17) - 2 * ln(Ca_c / 0.001)))
Component i_BK
  values: E_K = -72 voltage units, G_max_BK = 1.2 conductance units
  I_BK = G_max_BK * d_BK * (V_m - E_K)
Component i_Ca
  values: E_Ca = -20 voltage units, G_MCa = 4 conductance units, q = 4, k_Ca = 0.94 millimolar
  G_Ca = G_MCa * Ca_c^q / (k_Ca^q + Ca_c^q)
  I_Ca = G_Ca * (V_m - E_Ca)
Component intracellular_Ca
  values: Ca_c = 0.3247 millimolar, Ca_s = 2.2197 millimolar, IP_3 = 0.3281 millimolar, V_0 = 0.00033 millimolar per time units, V_1 = 0.0003399 per time units, V_M2 = 0.005 millimolar per time units, n = 2, k_2 = 1 millimolar, V_M3 = 0.296 millimolar per time units, w = 4, k_a = 0.9 millimolar, m = 4, k_r = 2 millimolar, o = 4, k_p = 0.65 millimolar, k_f = 9e-05 per time units, K = 0.00099 per time units, beta = 0.0004 millimolar per time units, eta = 0.0698 per time units, V_M4 = 0.00075 millimolar per time units, k_4 = 0.5 millimolar, u = 4, P_MV = 0.05 millimolar per time units, k_v = -68 voltage units, r = 8
  V_in = V_0 + V_1 * IP_3
  V_2 = V_M2 * Ca_c^n / (k_2^n + Ca_c^n)
  V_3 = V_M3 * Ca_c^w / (k_a^w + Ca_c^w) * Ca_s^m / (k_r^m + Ca_s^m) * IP_3^o / (k_p^o + IP_3^o)
  d(IP_3)/dtime = beta - eta * IP_3 - V_M4 * IP_3^u / (k_4^u + IP_3^u) + P_MV * (1 - V_m^r / (k_v^r + V_m^r))
  d(Ca_s)/dtime = V_2 - V_3 - k_f * Ca_s
  d(Ca_c)/dtime = V_in - V_2 + V_3 + k_f * Ca_s - K * Ca_c

This is A Single Cell Mathematical Model of the Ion Currents Underlying Sinoatrial Node Pacemaker Activity (CellML model, repository louis-cf-lin/GI-mathematical-modelling).

Publication: PMID 8869126

This CellML model runs in COR and OpenCell to recreate the published results. The units have been checked and they are consistent.
ABSTRACT: The ionic currents underlying autorhythmicity of the mammalian sinoatrial node and their wider contribution to each phase of the action potential have been investigated in this study using a new single cell mathematical model. The new model provides a review and update of existing formulations of sinoatrial node membrane currents, derived from a wide range of electrophysiological data available in the literature. Simulations of spontaneous activity suggest that the dominant mechanism underlying pacemaker depolarisation is the inward background Na+ current, ib,Na. In contrast to previous models, the decay of the delayed rectifying K+ current, iK, was insignificant during this phase. Despite the presence of a pseudo-outward background current throughout the pacemaker range of potentials (Na-K pump+leak currents), the hyperpolarisation-activated current i(f) was not essential to pacemaker activity. A closer inspection of the current-voltage characteristics of the model revealed that the "instantaneous" time-independent current was inward for holding potentials in the pacemaker range, which rapidly became outward within 2 ms due to the inactivation of the L-type Ca2+ current, iCa,L. This suggests that reports in the literature in which the net background current is outward throughout the pacemaker range of potentials may be exaggerated. The magnitudes of the action potential overshoot and the maximum diastolic potential were determined largely by the reversal potentials of iCa,L and iK respectively. The action potential was sustained by the incomplete deactivation of iCa,L and the Na-Ca exchanger, iNaCa. Despite the incorporation of "square-root" activation by [K]o of all K+ currents, the model was unable to correctly simulate the response to elevated [K]o.
The original paper reference is cited below:
Ion Currents Underlying Sinoatrial Node Pacemaker Activity: A New Single Cell Mathematical Model, Socrates Dokos, Branko Celler, and Nigel Lovell, 1996, Theoretical Journal of Biology , 181, 245-272. PubMed ID: 8869126